Reaction: GTP + UMP <-> UDP + GDP (SABIO-RK)

Escherichia coli: UMP kinase (EC 2.7.4.22), pyrH (P0A7E9). Source: Escherichia coli UMP-kinase, a member of the aspartokinase family, is a hexamer regulated by guanine nucleotides and UTP (PMID 7711027).
  - UMP + GTP => UDP + GDP; cofactor Mg2+; rate law Michaelis-Menten; recombinant; pH 7.4, 30 °C; concentration(UMP) 0.001 M, Km(GTP) 0.001 M, concentration(Mg2+) 0.002 M